An enzyme

The enzyme described above: Deleted entry
EC 1.99.1.3
Class: Oxidoreductases > Other enzymes using O2 as oxidant (deleted subclass) > Hydroxylases (now covered by EC 1.14)

Comment
  Deleted entry: nicotinate 6-hydroxylase

History
  EC 1.99.1.3 created 1961, deleted 1965
